YRF1-7 (SGD:S000006204)
Organism: Saccharomyces cerevisiae S288C
Type: Gene Ontology causal activity model

Annotated activities:
- YRF1-7 has DNA helicase activity [sequence similarity: PMID 9837911]
- YRF1-7 acts in telomere maintenance via recombination [genetic interaction: PMID 9837911]
Other statements:
- YRF1-7 (located in mitochondrion) [high throughput direct assay: PMID 16823961]